Pathway: dTTP biosynthesis
Organism: Corynebacterium glutamicum (strain R)

Class: Pyrimidine metabolism

Member: Thymidylate synthase, gene thyA (cgR_0959), UniProt A4QCI7, EC 2.1.1.45
  dUMP + (6R)-5,10-methylene-5,6,7,8-tetrahydrofolate = 7,8-dihydrofolate + dTMP [RHEA:12104]
  Location: Cytoplasm
  Function: Catalyzes the reductive methylation of 2'-deoxyuridine-5'-monophosphate (dUMP) to 2'-deoxythymidine-5'-monophosphate (dTMP) while utilizing 5,10-methylenetetrahydrofolate (mTHF) as the methyl donor and reductant in the reaction, yielding dihydrofolate (DHF) as a by-product. This enzymatic reaction provides an intracellular de novo source of dTMP, an essential precursor for DNA biosynthesis.
  Evidence for the pathway: by sequence model
